MNXR171610: reaction in the MetaNetX namespace

Reaction: reduced [NADPH--hemoprotein reductase] + (2R,3R)-dihydroquercetin + O2 = oxidized [NADPH--hemoprotein reductase] + (2R,3R)-dihydromyricetin + H2O
Not balanced or not checked.

The same reaction in each source database:
- Rhea 61116: (2R,3R)-dihydroquercetin + reduced [NADPH--hemoprotein reductase] + O2 = (2R,3R)-dihydromyricetin + oxidized [NADPH--hemoprotein reductase] + H2O + H(+)
